a 1,2-diacylglycerol + a 1,2-diacyl-sn-glycero-3-phosphoethanolamine = a triacylglycerol + a 1-acyl-sn-glycero-3-phosphoethanolamine
Rhea reaction RHEA:77747

Left side:
- a 1,2-diacylglycerol [1,2-diglyceride]: CHEBI:49172; formula C5H6O5R2, charge 0; SMILES [1*]C(=O)OCC(CO)OC([2*])=O
- a 1,2-diacyl-sn-glycero-3-phosphoethanolamine [1,2-diacyl-sn-glycero-3-phosphoethanolamine zwitterion]: CHEBI:64612; formula C7H12NO8PR2, charge 0; SMILES [1*]C(=O)OC[C@H](COP(=O)([O-])OCC[NH3+])OC([2*])=O
Right side:
- a triacylglycerol [triglyceride]: CHEBI:17855; formula C6H5O6R3, charge 0; SMILES [1*]C(=O)OCC(COC([3*])=O)OC([2*])=O
- a 1-acyl-sn-glycero-3-phosphoethanolamine [1-acyl-sn-glycero-3-phosphoethanolamine zwitterion]: CHEBI:64381; formula C6H13NO7PR, charge 0; SMILES [1*]C(=O)OC[C@@H](O)COP(=O)([O-])OCC[NH3+]
Reaction SMILES (left to right): [1*]C(=O)OCC(CO)OC([2*])=O.[1*]C(=O)OC[C@H](COP(=O)([O-])OCC[NH3+])OC([2*])=O>>[1*]C(=O)OCC(COC([3*])=O)OC([2*])=O.[1*]C(=O)OC[C@@H](O)COP(=O)([O-])OCC[NH3+]
Status: approved, chemically balanced.
Specific form of: a glycerophospholipid + a 1,2-diacylglycerol = a 1-acyl-sn-glycero-3-phospholipid + a triacylglycerol (RHEA:77739)

Literature: PMID:10829075
